MNXR167568: long-chain fatty acid omega-monooxygenase

Reaction: reduced [NADPH--hemoprotein reductase] + an omega-methyl fatty acid + O2 = oxidized [NADPH--hemoprotein reductase] + an omega-hydroxy fatty acid + H2O
Not balanced or not checked.
EC numbers: 1.14.14.80 (long-chain fatty acid omega-monooxygenase)

The same reaction in each source database:
- Rhea 39023: an omega-methyl fatty acid + reduced [NADPH--hemoprotein reductase] + O2 = an omega-hydroxy fatty acid + oxidized [NADPH--hemoprotein reductase] + H2O + H(+)
- Rhea 56748: an omega-methyl-long-chain fatty acid + reduced [NADPH--hemoprotein reductase] + O2 = an omega-hydroxy-long-chain fatty acid + oxidized [NADPH--hemoprotein reductase] + H2O + H(+)
